Autoactivation of Mouse Trypsinogens
Organism: Mus musculus
Type: Gene Ontology causal activity model
Mouse Ctrc cleaves Try4 and Try5 at the Phe150-Gly151 peptide bond and prevents autoactivation by either Try4 or Try5.

Activities in causal order:
1. serine-type endopeptidase activity, enabled by Ctrc [direct assay: PMID 23814066]
   input: Try4 [PMID 23814066]
   is causally upstream of, negative effect (-) step 4 (Try4 serine-type endopeptidase activity) [direct assay: PMID 23814066]
2. serine-type endopeptidase activity, enabled by Ctrc [direct assay: PMID 23814066]
   input: Try5 [PMID 23814066]
   is causally upstream of, negative effect (-) step 6 (Try5 serine-type endopeptidase activity) [direct assay: PMID 23814066]
3. serine-type endopeptidase activity, enabled by Ctrb1 [direct assay: PMID 23814066]
   input: Try4 [PMID 23814066]
   is causally upstream of, negative effect (-) step 4 (Try4 serine-type endopeptidase activity) [direct assay: PMID 23814066]
4. serine-type endopeptidase activity, enabled by Try4 [direct assay: PMID 23814066]
5. serine-type endopeptidase activity, enabled by Ctrb1 [direct assay: PMID 23814066]
   input: Try5 [PMID 23814066]
   is causally upstream of, negative effect (-) step 6 (Try5 serine-type endopeptidase activity) [direct assay: PMID 23814066]
6. serine-type endopeptidase activity, enabled by Try5 [direct assay: PMID 23814066]
7. serine-type endopeptidase activity, enabled by Prss2 [direct assay: PMID 23814066]
8. serine-type endopeptidase activity, enabled by Prss3b [direct assay: PMID 23814066]

Gene products: Ctrb1, Ctrc, Prss2, Prss3b, Try4, Try5